Organism: Homo sapiens

Regulation collected from pathway and interaction resources:
1. Binding partners, no direction known: GABPB1 [HPRD, IntAct, SPIKE; PMID 16189514, 19060904, 17145710]; LNX1 [HINT, HPRD, HuRI, IntAct, SPIKE; PMID 20864041, 16189514, 25416956, 29892012, 32296183, 17145710]; TNIP1 [HPRD, InnateDB, IntAct, SPIKE; PMID 16189514, 25416956, 17145710]; TP53 [HPRD, IntAct, SPIKE; PMID 16189514, 16713569, 31515488, 17145710]; TRIM37 [HPRD, SPIKE; PMID 16189514, 17145710]

Intercellular roles and location: intracellular

Target: MAGEB18
Identifier: Q96M61
Protein name: Melanoma-associated antigen B18